# Piwi like RNA-mediated gene silencing family
Organism: Homo sapiens
Source: HGNC, mainclass

Members (4):
- PIWIL1, PIWIL2, PIWIL3, PIWIL4